Magnesium silicate
KEGG drug group DG01996

## Class
  Gastrointestinal agent
  DG01975  Agents for peptic ulcer
  DG01954  Antacid
  DG01979  Magnesium containing preparation

## Members
  D03271  Magnesium trisilicate (USP)
  D04839  Magnesium silicate (JP18/NF)

## Comment
  ATC code: A02AA05
